phenylhydantoinase (D-phenylhydantoinase, hyuA, UniProt Q46806)

Organism: Escherichia coli K-12
EC: 3.5.2.-

Function:
Involved in hydrolase activity, acting on carbon-nitrogen (but not peptide) bonds, in cyclic amides. Catalyzes the stereospecific hydrolysis of the cyclic amide bond of D-hydantoin derivatives with an aromatic side chains at the 5'-position. Has no activity on dihydropyrimidines. The physiological function is unknown.

Reactions catalysed:
Phenylhydantoin + Water <=> phenylureidoacetic acid